Aberrant, synaptic formation and plasticity leads to Impairment, Learning and memory
Key event relationship 3253, AOP-Wiki
Upstream event: Aberrant, synaptic formation and plasticity
Downstream event: Impairment, Learning and memory

Part of:
- Binding and activation of GPER leading to learning and memory impairments (AOP 535)